Organism: Corynebacterium glutamicum (strain R)

Sub-pathway: L-methionine from L-homocysteine (MetE route)
Step 1 of 1: 5-methyltetrahydropteroyltriglutamate--homocysteine methyltransferase, gene metE (cgR_1223), UniProt A4QDA4, EC 2.1.1.14
  5-methyltetrahydropteroyltri-L-glutamate + L-homocysteine = tetrahydropteroyltri-L-glutamate + L-methionine [RHEA:21196]
  Cofactors: Zn(2+)
  Evidence for the pathway: by sequence model

Pathway: L-methionine biosynthesis via de novo pathway (amino-acid biosynthesis) in Corynebacterium glutamicum (strain R).
